RHEA:44292: 1,2-di-(9Z-octadecenoyl)-glycerol + CDP-ethanolamine = 1,2-di-(9Z-octadecenoyl)-sn-glycero-3-phosphoethanolamine + CMP + H(+)

Participants:
- 1,2-di-(9Z-octadecenoyl)-glycerol [1,2-dioleoylglycerol]: CHEBI:52323; formula C39H72O5, charge 0; SMILES CCCCCCCC/C=C\CCCCCCCC(=O)OCC(CO)OC(=O)CCCCCCC/C=C\CCCCCCCC
- CDP-ethanolamine [CDP-ethanolamine(1−)]: CHEBI:57876; formula C11H19N4O11P2, charge -1; SMILES Nc1ccn([C@@H]2O[C@H](COP(=O)([O-])OP(=O)([O-])OCC[NH3+])[C@@H](O)[C@H]2O)c(=O)n1
- 1,2-di-(9Z-octadecenoyl)-sn-glycero-3-phosphoethanolamine [1,2-dioleoyl-sn-glycero-3-phosphoethanolamine zwitterion]: CHEBI:74986; formula C41H78NO8P, charge 0; SMILES CCCCCCCC/C=C\CCCCCCCC(=O)OC[C@H](COP(=O)([O-])OCC[NH3+])OC(=O)CCCCCCC/C=C\CCCCCCCC
- CMP [cytidine 5'-monophosphate(2−)]: CHEBI:60377; formula C9H12N3O8P, charge -2; SMILES Nc1ccn([C@@H]2O[C@H](COP(=O)([O-])[O-])[C@@H](O)[C@H]2O)c(=O)n1
- H(+) [hydron]: CHEBI:15378; formula H, charge 1; SMILES [H+]
Reaction SMILES (left to right): CCCCCCCC/C=C\CCCCCCCC(=O)OCC(CO)OC(=O)CCCCCCC/C=C\CCCCCCCC.NC1=NC(=O)N([C@@H]2O[C@H](COP(=O)([O-])OP(=O)([O-])OCC[NH3+])[C@@H](O)[C@H]2O)C=C1>>CCCCCCCC/C=C\CCCCCCCC(=O)OC[C@H](COP(=O)([O-])OCC[NH3+])OC(=O)CCCCCCC/C=C\CCCCCCCC.NC1=NC(=O)N([C@@H]2O[C@H](COP(=O)([O-])[O-])[C@@H](O)[C@H]2O)C=C1.[H+]
Status: approved, chemically balanced.

Enzymes curated in Swiss-Prot (1 proteins, 1 organisms):
- Saccharomyces cerevisiae (strain ATCC 204508 / S288c) (Baker's yeast): EPT1, Choline/ethanolaminephosphotransferase 1 (P22140; physiological direction left-to-right; experimental; PMID:1847919)

Literature: PMID:1847919
